CATERPILLER (NLR) Family Members as Positive and Negative Regulators of Inflammatory Responses
CATERPILLER (NLR) Family Members as Positive and Negative Regulators of Inflammatory Responses. John D. Lich, et al. Proc Am Thorac Soc. 2007 Jul;4(3):263-266. PMC2647628, Figure 1.

Scheme depicting how Monarch-1 suppresses inflammatory signaling. Toll-like receptors (TLRs) and tumor necrosis factor family receptors (TNFRs) play a critical in the inflammatory response. TLRs recruit the adaptor molecules, myeloid differentiation factor 88 (MyD88) and Tollip, which, in turn, recruit the kinase, IL-1 receptor–associated kinase (IRAK-1), to induce the activation of canonical nuclear factor (NF)–κB. IRAK-1 becomes hyperphosphorylated, facilitating its dissociation from the receptor complex to mediate additional signaling pathways. One of the genes induced by the canonical pathway is NF-κB2/p100, which functions in the noncanonical pathway. The noncanonical pathway is triggered after the activation of NF-κB–inducing kinase (NIK). This results in processing of p100 to its active form, p52. This alternative pathway induces a distinct set of genes and also regulates the expression of genes induced by the canonical pathway. Monarch-1 does not affect initial activation of the canonical pathway. However, Monarch-1 suppresses the noncanonical pathway by associating with NIK and inducing its degradation via the proteasome. Monarch-1 also associates with IRAK-1 and suppresses the accumulation of hyperphosphorylated forms of the kinase; however, it is unclear whether or not this also involves proteasome degradation.

Possible Homo sapiens genes, matched automatically to the figure's text: MYD88, TOLLIP, IRAK1, RELB, RELA, CXCR4, CXCL12, CXCL13
